Type: protein
Organism: Homo sapiens

Targets:
1. [this protein] up-regulates Excitatory_synaptic_transmission (phenotype) (indirect). PMID 24564659
2. [this protein] up-regulates the activity of GNA11 by binding. PMID 35302493
3. [this protein] up-regulates the activity of GNA14 by binding. PMID 35302493
4. [this protein] up-regulates the activity of GNA15 by binding. PMID 35302493, PMID 37742189
5. [this protein] up-regulates the activity of GNAI1 by binding. PMID 35302493
6. [this protein] up-regulates the activity of GNAI2 by binding. PMID 35302493
7. [this protein] up-regulates the activity of GNAO1 by binding. PMID 37742189, PMID 35302493
8. [this protein] up-regulates the activity of GNAQ by binding. PMID 37742189, PMID 35302493
9. [this protein] up-regulates the activity of GNAS by binding. PMID 20055706
10. [this protein] up-regulates the activity of GNAZ by binding. PMID 35302493
11. [this protein] up-regulates the quantity of calcium(2+) (small molecule) by relocalization. PMID 29953871

Regulator: GRM5
Identifier: P41594
Protein name: Metabotropic glutamate receptor 5